Nr3c1, nuclear receptor subfamily 3, group C, member 1 (Mus musculus)

Lipid-related gene in the LIPID MAPS Proteome Database (LMP002790). Gene ID 14815. UniProt E9PUR6.

Synonyms: GR; Grl-1; Grl1
Map Location: 18 B3 18 21.09 cM
Similarity: Belongs to the nuclear hormone receptor family.
Similarity: Contains nuclear receptor DNA-binding domain.
GO function: DNA binding (IDA); glucocorticoid receptor activity (IDA); protein dimerization activity (IDA); sequence-specific DNA binding (IDA); sequence-specific DNA binding transcription factor activity (IEA); steroid binding (IEA); zinc ion binding (IEA)
GO process: adrenal gland development (IMP); glucocorticoid metabolic process (IMP); glucocorticoid receptor signaling pathway (IDA); mammary gland duct morphogenesis (IMP); maternal behavior (IGI); negative regulation of glucocorticoid mediated signaling pathway (IDA); positive regulation of neuron apoptotic process (IGI); regulation of glucocorticoid biosynthetic process (IMP); regulation of gluconeogenesis (IMP); regulation of transcription, DNA-templated (IDA); transcription, DNA-templated (IEA)
GO component: cytoplasm (IDA); cytosol (IDA); intracellular (IDA); membrane (IDA); nucleus (IDA)
Domains: Glucocorticoid receptor; Nuclear hormone receptor, ligand-binding; Nuclear hormone receptor, ligand-binding, core; Steroid hormone receptor; Zinc finger, NHR/GATA-type; Zinc finger, nuclear hormone receptor-type